Chloroeremomycin biosynthetic gene cluster (DoBISCUIT) (part 1 of 2)

strain A82846UV37B

Genes, in cluster order
- pdh ORF1 (Chlor_00010, AJ223999 255-1358, +): putative prephenate dehydrogenase. Hpg; 2.1 modification addition of extender units
- cepM ORF2 (Chlor_00020, AJ223999 1562-3514, +): putative ABC transporter ATP-binding/permease protein. 4.3 transport
  note: similar to mdr/ABC transporter
  PMID 9545426: Sequencing and analysis of genes involved in the biosynthesis of a vancomycin group antibiotic. (Chem Biol. , 1998) PMID 12596194: Vancomycin assembly: nature's way. (Angew Chem Int Ed Engl. , 2003) Curator's comment: [PMID: 9545426](1998) chloroeremomycin生合成 gene clusterの報告。 ORF2(650aa): Mdr/ABC transporter 配列解析のみ。詳細記載なし。 --- [PMID: 12596194](2003) グリコペプチド系抗生物質の生合成に関するレビュー。 chloroeremomycin-producing (Cep) A. orientalis由来約40genesのうち、明らかにグリコペプチド生合成経路に割り当てられる30genesを、タンパク名、予測された or 知られた機能、酵素活性の補助基質・補因子などと共にリスト化している。 >Orf2 metabolic pathway : transport protein protein name : CepM function : ABC transporter cofactor : ATP クローニングや精製、解析はこれまでされていない。 Related Reference ACC Q799B1 NITE Balhi_00060 PmId PMID 17693715: The border sequence of the balhimycin biosynthesis gene cluster from Amycolatopsis balhimycina contains bbr, encoding a StrR-like pathway-specific regulator. (J Mol Microbiol Biotechnol. , 2007) PMID 17823795: The ABC transporter Tba of Amycolatopsis balhimycina is required for efficient export of the glycopeptide antibiotic balhimycin. (Appl Microbiol Biotechnol. , 2007) Curator's comment: BLAST id88% Amycolatopsis balhimycina_abc Putative ABC transporter ATP-binding protein --- [PMID: 17693715](2007) vancomycinにとても似たグリコペプチド系抗生物質balhimycinの生合成gene clusterの追加報告。 新たにVanS, VanR, VanY, Bbr, Pdh, Tba, Dahpを同定している。 Tba(651aa) : ABC transporter ATP-binding protein Tbaのpromoter領域にregulator Bbrが結合することが確認されている。 --- [PMID: 17823795](2007) 配列解析から、ABC-transporter様遺伝子によっ
- cepA ORF3 (Chlor_00030, AJ223999 3511-12987, +): non-ribosomal peptide synthetase. 1.2 NRPS
  note: similar to peptide synthetase
  modules and substrates: A1 leucine; 2 beta-hydroxytyrosine(Bht); 3 asparagine
  domain order (lower case is inactive): A - PCP - C - A - PCP - E - C - A - PCP
  PMID 9545426: Sequencing and analysis of genes involved in the biosynthesis of a vancomycin group antibiotic. (Chem Biol. , 1998) PMID 10716695: Heterologous expression in Escherichia coli of the first module of the nonribosomal peptide synthetase for chloroeremomycin, a vancomycin-type glycopeptide antibiotic. (Proc Natl Acad Sci U S A. , 2000) Curator's comment: [PMID: 9545426](1998) chloroeremomycin生合成 gene clusterの報告。 ORF3/CepA(3158aa): Peptide synthetase NRPSに関して配列解析のみ。chloroeremomycinは構成する7つのアミノ酸のうち4つがR(D)配置である。対応するmoduleにはE domainがみられるが、CepAのmodule 1にはE domainがないのでR(D)-leucineが基質なのかもしれない。 A domainの配列から基質を予測。 1: N-Me-R-Leu 2: R-CH-Tyr(m-chloro-beta-hydroxytyrosine) 3: S-Asn --- [PMID: 10716695](2000) chloroeremomycinのN末AAはD-methylleucineであるが、対応するmodule 1やその近くにepimerase domainや dual condensation/epimerization domainは見られない。 ・CepA1-575 (A1-PCP1) ・CepA1-1596 (A1-PCP1-C-A2-PCP2) ・CepA1-3158 (full-length = A1-PCP1-C-A2-PCP2-E-C-A3-PCP3) をE. coliで発現、精製して実験に使用している。 CepA1-575によるATP-PPi exchange assaysで、A1 domainの特異性を調査。特異的にL-Leu と D-Leuを活性化し、L-Leuのほうが6倍好まれる。L- or D-N-methylleucineの活性化は見られない。 balhimycinでの実験結果をふまえ、Leuのメチル化はheptapeptide合成と酸化的環化の後に起こることが示された。 LeuのL→Dへのepimerizationのタイミングについても検討しているが、実験確認はしていない。transで働くE domainか、clusterの外側にあるracemaseが作用するのかもしれない。 CepA1-575をCoA and Sfpで処理するとholo型となり、これにL-Leu and ATPを加えるとL-Leuの取り込みが観察された。 CepA1-575で観察された活性は相対的に低く、CepA1-1596 と CepA1-3158 を用いた実験はうまくいかなかったことから、chloroeremomycin NRPS genesの発現には他の手法や改善が望まれている。
- cepB ORF4 (Chlor_00040, AJ223999 13162-25395, +): non-ribosomal peptide synthetase. 1.2 NRPS
  modules and substrates: A4 L-4-hydroxyphenylglycine(Hpg); 5 L-4-hydroxyphenylglycine(Hpg); 6 beta-hydroxytyrosine(Bht)
  domain order (lower case is inactive): C - A - PCP - E - C - A - PCP - E - C - A - PCP
  PMID 9545426: Sequencing and analysis of genes involved in the biosynthesis of a vancomycin group antibiotic. (Chem Biol. , 1998) Curator's comment: chloroeremomycin生合成 gene clusterの報告。 ORF4/CepB(4077aa): Peptide synthetase NRPSに関して配列解析のみ。chloroeremomycinは構成する7つのアミノ酸のうち4つがR(D)配置である。対応するmoduleにはE domainがみられる。 A domainの配列から基質を予測。 4: R-HPG(4-hydroxyphenylglycine) 5: R-HPG 6: S-CH-Tyr(m-chloro-beta-hydroxytyrosine) Related Reference ACC Q939Z0 NITE Balhi_00080 PmId PMID 11932455: Nonribosomal biosynthesis of vancomycin-type antibiotics: a heptapeptide backbone and eight peptide synthetase modules. (Microbiology. , 2002) Curator's comment: BLAST id87% Amycolatopsis balhimycina_bpsB Peptide synthetase balhimycin生合成gene clusterにおけるbpsA, bpsB, bpsC, bpsD, orf1の同定。 bpsB disruption mutantは抗菌活性のある化合物を産生しなかった。 modules 4 and 5 は L-4-hydroxyphenylglycineを、module 6 は beta-hydroxytyrosineを活性化することが、異種性発現して得た各A domainのATP/PP(i) exchange assaysによって測定された。
- cepC ORF5 (Chlor_00050, AJ223999 25415-30997, +): non-ribosomal peptide synthetase. 1.2 NRPS
  note: similar to peptide synthetase
  modules and substrates: A7 L-3,5-dihydroxyphenylglycine(Dpg)
  domain order (lower case is inactive): C - A - PCP - X - TE
  PMID 9545426: Sequencing and analysis of genes involved in the biosynthesis of a vancomycin group antibiotic. (Chem Biol. , 1998) PMID 17506888: Phylogenetic analysis of condensation domains in NRPS sheds light on their functional evolution. (BMC Evol Biol. , 2007) Curator's comment: [PMID: 9545426](1998) chloroeremomycin生合成 gene clusterの報告。 ORF5/CepC(1860aa): Peptide synthetase NRPSに関して配列解析のみ。 A domainの配列から基質を予測。 7: S-DHPG(3,5-dihydroxyphenylglycine) --- [PMID: 17506888](2007) NRPS C domain subtypesの系統発生関係の再構築をしている報告。 グリコペプチド系抗生物質のNRPSに含まれるC domain様区域(X*)は、2つのL-AAsの間のペプチド結合を触媒するC domainのsubtypeに関係し、祖先では追加のmoduleがあったと暗示される。 Figure 4の系統樹にこのentryも含まれる。 Related Reference ACC Q939Y9 NITE Balhi_00090 PmId PMID 11932455: Nonribosomal biosynthesis of vancomycin-type antibiotics: a heptapeptide backbone and eight peptide synthetase modules. (Microbiology. , 2002) PMID 15651041: The biosynthesis of vancomycin-type glycopeptide antibiotics--a model for oxidative side-chain cross-linking by oxygenases coupled to the action of peptide synthetases. (Chembiochem. , 2005) PMID 17506888: Phylogenetic analysis of condensation domains in NRPS sheds light on their functional evolution. (BMC Evol Biol. , 2007) Curator's comment: BLAST id88% Amycolatopsis balhimycina_bpsC Peptide synthetase --- [PMID: 11932455](2002) balhimycin生合成gene clusterにおけるbpsA, bpsB, bpsC, bpsD, orf1の同定。 BpsCのドメイン構造は、 module 7: C-A-T-C-TE adenylation(A) domainのselectivity-conferring codeを確認している。 bpsC in-frame deletion muta
- cepD ORF6 (Chlor_00060, AJ223999 30994-31203, +): putative MbtH-like protein. 1.4 Other
  PMID 9545426: Sequencing and analysis of genes involved in the biosynthesis of a vancomycin group antibiotic. (Chem Biol. , 1998) PMID 12596194: Vancomycin assembly: nature's way. (Angew Chem Int Ed Engl. , 2003) Curator's comment: [PMID: 9545426](1998) chloroeremomycin生合成 gene clusterの報告。 ORF6(56aa): Hypothetical protein in M. tuberculosis 配列解析のみ。詳細記載なし。 --- [PMID: 12596194](2003) グリコペプチド系抗生物質の生合成に関するレビュー。 chloroeremomycin-producing (Cep) A. orientalis由来約40genesのうち、明らかにグリコペプチド生合成経路に割り当てられる30genesを、タンパク名、予測された or 知られた機能、酵素活性の補助基質・補因子などと共にリスト化している。 >Orf6 metabolic pathway : unknown function protein name : CepD (69aa) クローニングや精製、解析はこれまでされていない。 Related Reference ACC Q939Y8 NITE Balhi_00100 PmId PMID 11932455: Nonribosomal biosynthesis of vancomycin-type antibiotics: a heptapeptide backbone and eight peptide synthetase modules. (Microbiology. , 2002) PMID 16907743: The small MbtH-like protein encoded by an internal gene of the balhimycin biosynthetic gene cluster is not required for glycopeptide production. (FEMS Microbiol Lett. , 2006) PMID 21826462: Function of MbtH homologs in nonribosomal peptide biosynthesis and applications in secondary metabolite discovery. (J Ind Microbiol Biotechnol. , 2011) Curator's comment: BLAST id94% Amycolatopsis balhimycina Putative uncharacterized protein orf1に相当するentry. --- [PMID: 11932455](2002) balhimycin生合成gene clusterにおけるbpsA, bpsB, bpsC, bpsD, orf1の同定。 orf1については配列解析のみ。orf1とそれに似たタンパクをコードする遺伝子はNRPSをコードするclusterにあり、bpsC/orf1は翻訳共役される。よって非リボソーム生合
- cepE oxyA ORF7 (Chlor_00070, AJ223999 31325-32500, +): putative cytochrome P450. 2nd cross-linking D-O-E ring; 3.3 modification reduction
  note: similar to P450 related oxidase/hydroxylase
  PMID 9545426: Sequencing and analysis of genes involved in the biosynthesis of a vancomycin group antibiotic. (Chem Biol. , 1998) PMID 12596194: Vancomycin assembly: nature's way. (Angew Chem Int Ed Engl. , 2003) Curator's comment: [PMID: 9545426](1998) chloroeremomycin生合成 gene clusterの報告。 ORF7(391aa): P450-related oxidase 配列解析のみ。ion-heme binding motifを含んでいる。 --- [PMID: 12596194](2003) グリコペプチド系抗生物質の生合成に関するレビュー。 chloroeremomycin-producing (Cep) A. orientalis由来約40genesのうち、明らかにグリコペプチド生合成経路に割り当てられる30genesを、タンパク名、予測された or 知られた機能、酵素活性の補助基質・補因子などと共にリスト化している。 >Orf7 metabolic pathway : oxidative cross-linking protein name : CepE function : oxidation cofactor : NADPH クローニングと精製はされたことがあるが、解析はされていない。 Related Reference ACC O87673 NITE Balhi_00110 PmId PMID 10390204: Identification and analysis of the balhimycin biosynthetic gene cluster and its use for manipulating glycopeptide biosynthesis in Amycolatopsis mediterranei DSM5908. (Antimicrob Agents Chemother. , 1999) PMID 11353482: The Biosynthesis of Vancomycin-Type Glycopeptide Antibiotics-New Insights into the Cyclization Steps This work was supported by the Deutsche Forschungsgemeinschaft (SFB 323). We thank M. Schierle, Dr. S. Stevanovic and Prof. H.-G. Rammensee for help with Edman degradation and J. Turner, Prof. B. List and Prof. D. Boger (La Jolla, USA) for discussions on the work. (Angew Chem Int Ed Engl. , 2001) PMID 12404385: The Biosynthesis of Vancomycin-Type Glycopeptide Antibiotics-The Order of the Cyclization Steps This wor
- cepF oxyB ORF8 (Chlor_00080, AJ223999 32520-33740, +): putative cytochrome P450. 1st cross-linking C-O-D ring; 3.3 modification reduction
  note: similar to P450 related oxidase/hydroxylase
  PMID 9545426: Sequencing and analysis of genes involved in the biosynthesis of a vancomycin group antibiotic. (Chem Biol. , 1998) Curator's comment: [PMID: 9545426](1998) chloroeremomycin生合成 gene clusterの報告。 ORF8(355aa): P450-related oxidase 配列解析のみ。ion-heme binding motifを含んでいる。 --- [PMID: 12596194](2003) グリコペプチド系抗生物質の生合成に関するレビュー。 chloroeremomycin-producing (Cep) A. orientalis由来約40genesのうち、明らかにグリコペプチド生合成経路に割り当てられる30genesを、タンパク名、予測された or 知られた機能、酵素活性の補助基質・補因子などと共にリスト化している。 >Orf8 metabolic pathway : oxidative cross-linking protein name : CepF (406aa) function : oxidation cofactor : NADPH クローニングと精製はされたことがあるが、解析はされていない。 Related Reference ACC O87674 NITE Balhi_00120 PmId PMID 10390204: Identification and analysis of the balhimycin biosynthetic gene cluster and its use for manipulating glycopeptide biosynthesis in Amycolatopsis mediterranei DSM5908. (Antimicrob Agents Chemother. , 1999) PMID 12404385: The Biosynthesis of Vancomycin-Type Glycopeptide Antibiotics-The Order of the Cyclization Steps This work was supported by the Deutsche Forschungsgemeinschaft (SFB 323) and by a grant of the EU (MEGATOP, QLK3-1999-00650). R. D. S. gratefully acknowledges the support of a Feodor-Lynen Fellowship granted by the Alexander-von-Humboldt Stiftung. We thank Corina Bihlmaier and Volker Pfeifer for help with transformation and Southern hybridization, J. A. Moss (La Jolla (USA)) for critical comments on the manuscript and Prof. Dr. M. E. Maier and Prof. Dr. H.-P. Fiedler (Tubingen) for generous s
- cepG oxyC ORF9 (Chlor_00090, AJ223999 33791-34244, +): putative cytochrome P450(fragment). 3rd cross-linking AB ring; 3.3 modification reduction
  note: similar to P450 related oxidase/hydroxylase
  PMID 9545426: Sequencing and analysis of genes involved in the biosynthesis of a vancomycin group antibiotic. (Chem Biol. , 1998) PMID 12596194: Vancomycin assembly: nature's way. (Angew Chem Int Ed Engl. , 2003) Curator's comment: [PMID: 9545426](1998) chloroeremomycin生合成 gene clusterの報告。 ORF9(450aa): P450-related oxidase 配列解析のみ。ion-heme binding motifを含んでいる。 --- [PMID: 12596194](2003) グリコペプチド系抗生物質の生合成に関するレビュー。 chloroeremomycin-producing (Cep) A. orientalis由来約40genesのうち、明らかにグリコペプチド生合成経路に割り当てられる30genesを、タンパク名、予測された or 知られた機能、酵素活性の補助基質・補因子などと共にリスト化している。 >Orf9 metabolic pathway : oxidative cross-linking protein name : CepG (455aa) function : oxidation cofactor : NADPH クローニングと精製はされたことがあるが、解析はされていない。 Related Reference ACC O87675 NITE Balhi_00130 PmId PMID 12404385: The Biosynthesis of Vancomycin-Type Glycopeptide Antibiotics-The Order of the Cyclization Steps This work was supported by the Deutsche Forschungsgemeinschaft (SFB 323) and by a grant of the EU (MEGATOP, QLK3-1999-00650). R. D. S. gratefully acknowledges the support of a Feodor-Lynen Fellowship granted by the Alexander-von-Humboldt Stiftung. We thank Corina Bihlmaier and Volker Pfeifer for help with transformation and Southern hybridization, J. A. Moss (La Jolla (USA)) for critical comments on the manuscript and Prof. Dr. M. E. Maier and Prof. Dr. H.-P. Fiedler (Tubingen) for generous support. (Angew Chem Int Ed Engl. , 2001) PMID 16730832: Genetic analysis of the balhimycin (vancomycin-type) oxygenase genes. (J Biotech
- cepG oxyC ORF9 (Chlor_00100, AJ223998 34245-35258, +): putative cytochrome P450(fragment). 3rd cross-linking AB ring; 3.3 modification reduction
  note: similar to P450 related oxidase/hydroxylase
  PMID 9545426: Sequencing and analysis of genes involved in the biosynthesis of a vancomycin group antibiotic. (Chem Biol. , 1998) PMID 12596194: Vancomycin assembly: nature's way. (Angew Chem Int Ed Engl. , 2003) Curator's comment: [PMID: 9545426](1998) chloroeremomycin生合成 gene clusterの報告。 ORF9(450aa): P450-related oxidase 配列解析のみ。ion-heme binding motifを含んでいる。 --- [PMID: 12596194](2003) グリコペプチド系抗生物質の生合成に関するレビュー。 chloroeremomycin-producing (Cep) A. orientalis由来約40genesのうち、明らかにグリコペプチド生合成経路に割り当てられる30genesを、タンパク名、予測された or 知られた機能、酵素活性の補助基質・補因子などと共にリスト化している。 >Orf9 metabolic pathway : oxidative cross-linking protein name : CepG (455aa) function : oxidation cofactor : NADPH クローニングと精製はされたことがあるが、解析はされていない。 Related Reference ACC O87675 NITE Balhi_00130 PmId PMID 12404385: The Biosynthesis of Vancomycin-Type Glycopeptide Antibiotics-The Order of the Cyclization Steps This work was supported by the Deutsche Forschungsgemeinschaft (SFB 323) and by a grant of the EU (MEGATOP, QLK3-1999-00650). R. D. S. gratefully acknowledges the support of a Feodor-Lynen Fellowship granted by the Alexander-von-Humboldt Stiftung. We thank Corina Bihlmaier and Volker Pfeifer for help with transformation and Southern hybridization, J. A. Moss (La Jolla (USA)) for critical comments on the manuscript and Prof. Dr. M. E. Maier and Prof. Dr. H.-P. Fiedler (Tubingen) for generous support. (Angew Chem Int Ed Engl. , 2001) PMID 16730832: Genetic analysis of the balhimycin (vancomycin-type) oxygenase genes. (J Biotech
- cepH ORF10 (Chlor_00110, AJ223998 35320-36795, +): putative halogenase. 3.4 other modification
  note: similar to non-heme oxygenase/halogenase
  PMID 9545426: Sequencing and analysis of genes involved in the biosynthesis of a vancomycin group antibiotic. (Chem Biol. , 1998) PMID 12596194: Vancomycin assembly: nature's way. (Angew Chem Int Ed Engl. , 2003) Curator's comment: [PMID: 9545426](1998) chloroeremomycin生合成 gene clusterの報告。 ORF10(491aa): Non-heme halogenase 配列解析のみ。non-heme haloperoxidasesに相同性を示す。 --- [PMID: 12596194](2003) グリコペプチド系抗生物質の生合成に関するレビュー。 chloroeremomycin-producing (Cep) A. orientalis由来約40genesのうち、明らかにグリコペプチド生合成経路に割り当てられる30genesを、タンパク名、予測された or 知られた機能、酵素活性の補助基質・補因子などと共にリスト化している。 >Orf10 metabolic pathway : halogenation protein name : CepH function : halogenation cofactor : NADPH クローニングと精製はされたことがあるが、解析はされていない。 Related Reference ACC O87676 NITE Balhi_00140 PmId PMID 11880037: Glycopeptide biosynthesis in Amycolatopsis mediterranei DSM5908: function of a halogenase and a haloperoxidase/perhydrolase. (Chem Biol. , 2002) PMID 15342578: Biosynthesis of chloro-beta-hydroxytyrosine, a nonproteinogenic amino acid of the peptidic backbone of glycopeptide antibiotics. (J Bacteriol. , 2004) Curator's comment: BLAST id96% Amycolatopsis balhimycina_bhaA Halogenase --- [PMID: 11880037](2002) bhaAの8.5kb下流にあるORF(bhp)が明らかになった。BhaAとBhpはbalhimycin生合成でのClの取り込みを担う酵素として検討された。 in-frame欠損株を作成して解析。bhp欠損株ではbalhimycinを生産しなくなる。bhaA欠損株ではグリコシル化されているが塩素化されていないbalhimycinを生産した。 よってhalogenase BhaAのみがbalhimycinの塩素化に必要である。 --- [PMID: 15342578](2004) beta-hydroxytyrosine (beta-HT)形成に関与するoxyDのmutantを利用して、塩素化の起こるタイミングを調査している。 oxyD mutantに塩素
- gtfA ORF11 (Chlor_00120, AJ223998 36840-38030, +): dTDP-L-4-epivancosamine glycosyltransferase chloroorienticin B synthase. L-4-epivancosamine Bht6; 2.3 modification addition of sugar moiety; EC 2.4.1.311
  note: similar to glycosyltransferase
  PMID 9545426: Sequencing and analysis of genes involved in the biosynthesis of a vancomycin group antibiotic. (Chem Biol. , 1998) PMID 9115410: Production of hybrid glycopeptide antibiotics in vitro and in Streptomyces toyocaensis. (Chem Biol. , 1997) PMID 12874381: Structure of the TDP-epi-vancosaminyltransferase GtfA from the chloroeremomycin biosynthetic pathway. (Proc Natl Acad Sci U S A. , 2003) PMID 15070728: Characterization of a regiospecific epivancosaminyl transferase GtfA and enzymatic reconstitution of the antibiotic chloroeremomycin. (Proc Natl Acad Sci U S A. , 2004) PMID 16045364: A systematic investigation of the synthetic utility of glycopeptide glycosyltransferases. (J Am Chem Soc. , 2005) PMID 19549605: Chimeric glycosyltransferases for the generation of hybrid glycopeptides. (Chem Biol. , 2009) Curator's comment: [PMID: 9545426](1998) chloroeremomycin生合成 gene clusterの報告。 ORF11/GtfA(396aa): Glycosyl transferase 詳細記載は下記論文を引用。 --- [PMID: 9115410](1997) ・A82846B(chloroeremomycin)産生菌A. orientalis A82846由来 gtfA, gtfB, gtfC ・vancomycin産生菌A. orientalis C329.4由来 gtfD, gtfE のクローニング、配列解析、E. coli発現して得たタンパクでの特徴づけ。 GtfAは、dTDP-glucoseの存在下でvancomycin aglyconeと反応させてもグルコシル化された産物をもたらさなかった。 配列解析から、A82846に3つめの糖(epivancosamine)を付加するかもしれないと述べられている。 --- [PMID: 12874381](2003) GtfAの結晶構造解析。 GtfAはaglyconeのBht6に4-epi-vancosamineを付着させるdTDP-epi-vancosaminyltransferaseに割り当てられている。 活性測定に使用されているのはbalhimycin GtfAで、monoglycosylated cosubstrateであるdesvancosaminyl vancomycinに4-epi-vancosamineを付
- gtfB ORF12 (Chlor_00130, AJ223998 38065-39288, +): glycosyltransferase. D-glucose Hpg4; 2.3 modification addition of sugar moiety; EC 2.4.1.310
  PMID 9545426: Sequencing and analysis of genes involved in the biosynthesis of a vancomycin group antibiotic. (Chem Biol. , 1998) PMID 9115410: Production of hybrid glycopeptide antibiotics in vitro and in Streptomyces toyocaensis. (Chem Biol. , 1997) PMID 11294642: Tandem action of glycosyltransferases in the maturation of vancomycin and teicoplanin aglycones: novel glycopeptides. (Biochemistry. , 2001) PMID 11470430: Structure of the UDP-glucosyltransferase GtfB that modifies the heptapeptide aglycone in the biosynthesis of vancomycin group antibiotics. (Structure. , 2001) PMID 19549605: Chimeric glycosyltransferases for the generation of hybrid glycopeptides. (Chem Biol. , 2009) Curator's comment: [PMID: 9545426](1998) chloroeremomycin生合成 gene clusterの報告。 ORF12/GtfB(407aa): Glycosyl transferase 詳細記載は下記論文を引用。 --- [PMID: 9115410](1997) ・A82846B(chloroeremomycin)産生菌A. orientalis A82846由来 gtfA, gtfB, gtfC ・vancomycin産生菌A. orientalis C329.4由来 gtfD, gtfE のクローニング、配列解析、E. coli発現して得た未精製抽出物を用いたGtfB, GtfEの活性測定など。 配列解析から、GtfBとGtfEは同じ機能を持つと考えられた。 GtfBとGtfE'(single serine-for-proline置換ありGtfE変異体) は、dTDP-D-glucose, UDP-D-glucose, UDP-D-xyloseをsugar donorとしてaglycosyl vancomycinへglucoseを付加した。 GtfE' はdTDP-glucose or UDP-glucoseから代替heptapeptide cores A47934 and A41030Aにglucoseを効率的に付加し、抗菌活性産物をもたらした。GtfBはdTDP-D-glucoseからA41030Aにはglucoseを付加できるが、A47934にはできなかった。(この違いはGtfE'における1aa置換のせいではない。) --- [PMID: 11294642](2001) ・chloroeremomycin産生A. orientalis A82846由来 GtfB, C ・vancomycin産生A. orientalis ATCC
- gtfC ORF13 (Chlor_00140, AJ223998 39437-40666, +): glycosyltransferase. L-4-epivancosamine Hpg4; 2.3 modification addition of sugar moiety
  note: similar to glycosyltransferase
  PMID 9545426: Sequencing and analysis of genes involved in the biosynthesis of a vancomycin group antibiotic. (Chem Biol. , 1998) PMID 9115410: Production of hybrid glycopeptide antibiotics in vitro and in Streptomyces toyocaensis. (Chem Biol. , 1997) PMID 11294642: Tandem action of glycosyltransferases in the maturation of vancomycin and teicoplanin aglycones: novel glycopeptides. (Biochemistry. , 2001) PMID 15070728: Characterization of a regiospecific epivancosaminyl transferase GtfA and enzymatic reconstitution of the antibiotic chloroeremomycin. (Proc Natl Acad Sci U S A. , 2004) PMID 16045364: A systematic investigation of the synthetic utility of glycopeptide glycosyltransferases. (J Am Chem Soc. , 2005) Curator's comment: [PMID: 9545426](1998) chloroeremomycin生合成 gene clusterの報告。 ORF13/GtfC(409aa): Glycosyl transferase 詳細記載は下記論文を引用。 --- [PMID: 9115410](1997) ・A82846B(chloroeremomycin)産生菌A. orientalis A82846由来 gtfA, gtfB, gtfC ・vancomycin産生菌A. orientalis C329.4由来 gtfD, gtfE のクローニング、配列解析、E. coli発現して得た未精製抽出物を用いたGtfB, GtfEの活性測定など。 GtfCの機能を証明できるような実験結果は得られていない。配列解析からGtfCとGtfDは同様の機能を持ち、glucoseへepivancosamine or vancosamineを付加すると示唆されている。 --- [PMID: 11294642](2001) ・chloroeremomycin産生A. orientalis A82846由来GtfB, C ・vancomycin産生A. orientalis ATCC19795由来GtfD, E をコードする遺伝子をE. coliでサブクローニング、発現、精製し、活性の特徴づけをしている。 GtfC + vancomycin pseudoaglycone + UDP-4-epi-vancosamineから、vancomycinの4-epi-vancosamine誘導体であるepivancomycinが産生された。 --- [PMID: 15070728](2004) GtfAをE. coliで発現、精製して特徴づけている。 ・ h
- evaC ORF14 (Chlor_00150, AJ223998 40739-41965, +): dTDP-3-amino-4-keto-2,3,6-trideoxy-D-glucose C-3 C-methyltransferase. L-4-epivancosamine; 2.3 modification addition of sugar moiety; EC 2.1.1.-
  note: similar to hydroxylase
  PMID 9545426: Sequencing and analysis of genes involved in the biosynthesis of a vancomycin group antibiotic. (Chem Biol. , 1998) PMID 11035791: Deoxysugars in glycopeptide antibiotics: enzymatic synthesis of TDP-L-epivancosamine in chloroeremomycin biosynthesis. (Proc Natl Acad Sci U S A. , 2000) Curator's comment: [PMID: 9545426](1998) chloroeremomycin生合成 gene clusterの報告。 ORF14(408aa): Hydroxylase 配列解析のみ。過去にhydroxylaseとして同定されている(PMID: 9115410でhydroxylaseに相同なORFであると述べられている)。 --- [PMID: 11035791](2000) dTDP-4-keto-6-deoxy-D-glucoseからdTDP-L-epivancosamineを生合成する5つの酵素を、E.coliで発現・精製し、特徴づけしている。 ORF23はdTDP-6-deoxy-4-keto-D-glucoseを基質として、2,6-dideoxy-3,4-diketo-dTDP sugarの分解化合物をもたらした。ORF23とORF25の組み合わせは、C-3アミノ基がequatorialなdTDP-3-amino-2,3,6-trideoxy-D-threo-hexopyranos-4-uloseをもたらした。さらにORF14を加えた組み合わせで補助基質としてSAMを使用すると、C-3メチル基がequatorialなdTDP-3-amino-2,3,6-trideoxy-3-C-methyl-D-erythro-hexopyranos-4-uloseをもたらした。 また、ORF14によるdTDP-3-amino-2,3,6-trideoxy-D-threo-hexopyranos-4-uloseのC-methylationが、1.14ppmでのmethyl peakによって確認された。 すべての結果から提唱されている経路は次の通り。 dTDP-4-keto-6-deoxy-D-glucose ↓ ORF23(EvaA): C-2 deoxygenation ↓ ORF25(EvaB): C-3 amination dTDP-3-amino-2,3,6-trideoxy-D-threo-hexopyranos-4-ulose ↓ ORF14(EvaC): C-3 methylation dTDP-3-amino-2,3,6-trideoxy-3-C-methyl-D-erythro-hexopyranos-4-ulose ↓ ORF26(EvaD): C-5 epimerization ↓ ORF24(EvaE): C-4 ketoreduction dTDP-L-epivancosamine
- cepI cep15 ORF15 (Chlor_00160, AJ223998 41976-42800, +): hypothetical protein. 5.4 hypothetical protein
  PMID 9545426: Sequencing and analysis of genes involved in the biosynthesis of a vancomycin group antibiotic. (Chem Biol. , 1998) PMID 12596194: Vancomycin assembly: nature's way. (Angew Chem Int Ed Engl. , 2003) PMID 18482700: The role of cep15 in the biosynthesis of chloroeremomycin: reactivation of an ancestral catalytic function. (Chem Biol. , 2008) Curator's comment: [PMID: 9545426](1998) chloroeremomycin生合成 gene clusterの報告。 ORF15(275aa): ? 配列解析のみ。本文に詳細記載なし。 --- [PMID: 12596194](2003) グリコペプチド系抗生物質の生合成に関するレビュー。 chloroeremomycin-producing (Cep) A. orientalis由来約40genesのうち、明らかにグリコペプチド生合成経路に割り当てられる30genesを、タンパク名、予測された or 知られた機能、酵素活性の補助基質・補因子などと共にリスト化している。 >Orf15 metabolic pathway : epimerization protein name : CepI (277aa) function : epimerase cofactor : NADP クローニングと精製はされたことがあるが、解析はされていない。 --- [PMID: 18482700](2008) PMID: 17044690でCep15(=Orf15)はdTDP-glucose形成を触媒するglucose-1-phosphate thymidyltransferaseとして機能すると提唱されているが、このとき見られた低いnucleotidyltransferase活性はホストのE.coliに由来すると考えられた。よって精製したCep15で想定されたnucleotidyltransferase or deacetylaseの触媒活性を確認。Cep15はどちらの活性も持たず、chloroeremomycin生合成で明らかな役割を持たない。 teicoplanin産生株のorf2* in-frame deletion mutantはteicoplaninを産生しなくなる。cep15の代わりに遺伝子操作しやすいbal2のin-frame deletion mutantを作成したが、wild株と変わらずbalhimycinを産生した。 deacetylasesとわかっているOrf2* and Dbv21と配列比較したところ、Cep15とBal2はmetal-binding Hisの代わりにAsnを持っていた。Orf2*のHisをAsnに置換すると不活性になった。逆にCep15のN164H mutantは活性のあるdeacetylaseとなった。 Related Reference ACC Q939Y6 NITE Balhi_00190 PmId PMID 18482700: The role of cep15 in the 
- mtfA ORF16 (Chlor_00170, AJ223998 42833-43675, +): SAM-dependent N-methyltransferase. Leu1; 3.2 modification methylation; EC 2.1.1.-
  note: similar to methyl transferase
  PMID 9545426: Sequencing and analysis of genes involved in the biosynthesis of a vancomycin group antibiotic. (Chem Biol. , 1998) PMID 12596194: Vancomycin assembly: nature's way. (Angew Chem Int Ed Engl. , 2003) PMID 19389626: Structure and function of the glycopeptide N-methyltransferase MtfA, a tool for the biosynthesis of modified glycopeptide antibiotics. (Chem Biol. , 2009) Curator's comment: [PMID: 9545426](1998) chloroeremomycin生合成 gene clusterの報告。 ORF16(281aa): Methyl transferase 配列解析のみ。 --- [PMIDなし]Expression and assay of an N-methyltransferase involved in the biosynthesis of a vancomycin group antibiotic. Chem. Commun., 2000, p103-104 MtfA(ORF16)をクローニング、発現、精製して測定に使用。 N-demethylvancomycin, そのaglycone, 環化されていない線状heptapeptide, (R)- and (S)-leucineを基質としてメチル化の程度を確認。基質を2つ用いた競合実験の結果もふまえ、chloroeremomycinの生合成経路におけるN-メチル化はheptapeptide骨格の酸化的架橋形成の後、ring 4 disaccharideの付加の前に起こると示唆される。 --- [PMID: 12596194](2003) グリコペプチド系抗生物質の生合成に関するレビュー。 chloroeremomycin-producing (Cep) A. orientalis由来約40genesのうち、明らかにグリコペプチド生合成経路に割り当てられる30genesを、タンパク名、予測された or 知られた機能、酵素活性の補助基質・補因子などと共にリスト化している。 >Orf16 metabolic pathway : N-methylation protein name : MtfA (292aa) function : methylation cofactor : SAM クローニング、精製、解析がされている。 PMID: 12404385で、balhimycin生合成において架橋形成を担う遺伝子のmutant株で蓄積した線状の前駆体と部分的に架橋形成された前駆体はN-メチル化されていなかったことから、N-メチル化はおそらく完全に架橋形成がされた後に起こり、それからglycosylationが起こると示唆される。 (しかしPMID: 12404385では、完全に環化されていないbicyclic C-O-D-O-E ring中間体が、1LeuのN-methylationと、4HpgのO-glycosylationの基質となりえることがわかっている。) --- [PM